One subsystem of Berzins2022 - Crypthecodinium cohnii medium scale model (BioModels MODEL2112300001), a genome-scale metabolic model of Crypthecodinium cohnii: 1 reaction.

1. Adenosylmethionine-8-amino-7-oxononanoate transaminase, EC 2.6.1.62
   S-Adenosyl-L-methionine + 8-Amino-7-oxononanoate <-> 7,8-Diaminononanoate + S-Adenosyl-4-methylthio-2-oxobutanoate  (cytoplasm)
   Note: Included by getKEGGModelForOrganism (using HMMs)

Subsystem: Biotin metabolism